chromium hexavalent ion (part 2 of 2)
Mus musculus, Comparative Toxicogenomics Database, MeSH C074702

- MAP2K7 protein promotes the reaction [chromium hexavalent ion results in increased phosphorylation of JUN protein] (PMID 19654923)
- [potassium chromate(VI) results in increased abundance of chromium hexavalent ion] which results in increased expression of KDM1A mRNA (PMID 40016168)
- [Potassium Dichromate results in increased abundance of chromium hexavalent ion] which results in increased expression of L3HYPDH mRNA (PMID 31756458)
- SHH protein affects the reaction [[Potassium Dichromate results in increased abundance of chromium hexavalent ion] which results in increased expression of L3HYPDH mRNA] (PMID 31756458)
- [Potassium Dichromate results in increased abundance of chromium hexavalent ion] which results in increased expression of LAMA1 mRNA (PMID 31756458)
- SHH protein affects the reaction [[Potassium Dichromate results in increased abundance of chromium hexavalent ion] which results in increased expression of LAMA1 mRNA] (PMID 31756458)
- Melatonin inhibits the reaction [[sodium chromate(VI) results in increased abundance of chromium hexavalent ion] which results in decreased expression of MAD1L1 mRNA] (PMID 35643323)
- Melatonin inhibits the reaction [[sodium chromate(VI) results in increased abundance of chromium hexavalent ion] which results in decreased expression of MAD1L1 protein] (PMID 35643323)
- [sodium chromate(VI) results in increased abundance of chromium hexavalent ion] which results in decreased expression of MAD1L1 mRNA (PMID 35643323)
- [sodium chromate(VI) results in increased abundance of chromium hexavalent ion] which results in decreased expression of MAD1L1 protein (PMID 35643323)
- Melatonin inhibits the reaction [[sodium chromate(VI) results in increased abundance of chromium hexavalent ion] which results in decreased expression of MAD2L1 mRNA] (PMID 35643323)
- Melatonin inhibits the reaction [[sodium chromate(VI) results in increased abundance of chromium hexavalent ion] which results in decreased expression of MAD2L1 protein] (PMID 35643323)
- [sodium chromate(VI) results in increased abundance of chromium hexavalent ion] which results in decreased expression of MAD2L1 mRNA (PMID 35643323)
- [sodium chromate(VI) results in increased abundance of chromium hexavalent ion] which results in decreased expression of MAD2L1 protein (PMID 35643323)
- Acetylcysteine inhibits the reaction [chromium hexavalent ion affects the expression of and results in increased lipidation of MAP1LC3B protein] (PMID 36739042)
- chromium hexavalent ion affects the expression of and results in increased lipidation of MAP1LC3B protein (PMID 36739042)
- YTHDF2 protein inhibits the reaction [chromium hexavalent ion affects the expression of and results in increased lipidation of MAP1LC3B protein] (PMID 36739042)
- MAP2K4 protein promotes the reaction [chromium hexavalent ion results in increased phosphorylation of MAPK8 protein] (PMID 19654923)
- MAP2K4 protein results in increased susceptibility to chromium hexavalent ion (PMID 19654923)
- MAP2K7 protein promotes the reaction [chromium hexavalent ion results in decreased expression of MYH6 mRNA] (PMID 19654923)
- MAP2K7 protein promotes the reaction [chromium hexavalent ion results in decreased expression of MYH7 mRNA] (PMID 19654923)
- MAP2K7 protein promotes the reaction [chromium hexavalent ion results in increased expression of NANOG mRNA] (PMID 19654923)
- MAP2K7 protein promotes the reaction [chromium hexavalent ion results in increased expression of NOTCH1 mRNA] (PMID 19654923)
- MAP2K7 protein promotes the reaction [chromium hexavalent ion results in increased expression of POU5F1 mRNA] (PMID 19654923)
- MAP2K7 protein promotes the reaction [chromium hexavalent ion results in increased expression of SOX2 mRNA] (PMID 19654923)
- MAP2K7 protein promotes the reaction [chromium hexavalent ion results in increased phosphorylation of MAPK8 protein] (PMID 19654923)
- MAP2K7 protein promotes the reaction [chromium hexavalent ion results in increased phosphorylation of MAPK9 protein] (PMID 19654923)
- MAP2K7 protein results in decreased susceptibility to chromium hexavalent ion (PMID 19654923)
- [Arsenates co-treated with chromium hexavalent ion] results in increased phosphorylation of MAPK1 protein (PMID 19895865)
- Melatonin inhibits the reaction [[sodium chromate(VI) results in increased abundance of chromium hexavalent ion] which results in increased phosphorylation of MAPK1 protein] (PMID 35643323)
- [sodium chromate(VI) results in increased abundance of chromium hexavalent ion] which results in increased phosphorylation of MAPK1 protein (PMID 35643323)
- [Arsenates co-treated with chromium hexavalent ion] results in increased expression of MAPK10 protein (PMID 19895865)
- [Arsenates co-treated with chromium hexavalent ion] results in increased phosphorylation of MAPK10 protein (PMID 19895865)
- [Arsenates co-treated with chromium hexavalent ion] results in increased phosphorylation of MAPK3 protein (PMID 19895865)
- Melatonin inhibits the reaction [[sodium chromate(VI) results in increased abundance of chromium hexavalent ion] which results in increased phosphorylation of MAPK3 protein] (PMID 35643323)
- [sodium chromate(VI) results in increased abundance of chromium hexavalent ion] which results in increased phosphorylation of MAPK3 protein (PMID 35643323)
- Acetylcysteine inhibits the reaction [chromium hexavalent ion results in increased phosphorylation of MAPK8 protein] (PMID 19654923)
- [Arsenates co-treated with chromium hexavalent ion] results in increased expression of MAPK8 protein (PMID 19895865)
- [Arsenates co-treated with chromium hexavalent ion] results in increased phosphorylation of MAPK8 protein (PMID 19895865)
- Acetylcysteine inhibits the reaction [chromium hexavalent ion results in increased phosphorylation of MAPK9 protein] (PMID 19654923)
- [Arsenates co-treated with chromium hexavalent ion] results in increased expression of MAPK9 protein (PMID 19895865)
- [Arsenates co-treated with chromium hexavalent ion] results in increased phosphorylation of MAPK9 protein (PMID 19895865)
- MLH1 protein results in increased susceptibility to chromium hexavalent ion (PMID 15831465)
- [potassium chromate(VI) results in increased abundance of chromium hexavalent ion] which affects the expression of MLH1 mRNA (PMID 40016168)
- [potassium chromate(VI) results in increased abundance of chromium hexavalent ion] which results in increased methylation of MLH1 promoter (PMID 40016168)
- [Potassium Dichromate results in increased abundance of chromium hexavalent ion] which results in decreased expression of MMP13 mRNA (PMID 31756458)
- [Potassium Dichromate results in increased abundance of chromium hexavalent ion] which results in decreased expression of MMP2 mRNA (PMID 31756458)
- chromium hexavalent ion inhibits the reaction [trichostatin A promotes the reaction [Zinc results in increased expression of MT1 mRNA]] (PMID 21467744)
- chromium hexavalent ion inhibits the reaction [Zinc results in increased expression of MT1 mRNA] (PMID 18605988, 21467744)
- MTF1 protein inhibits the reaction [chromium hexavalent ion inhibits the reaction [Zinc results in increased expression of MT1 mRNA]] (PMID 21467744)
- [potassium chromate(VI) results in increased abundance of chromium hexavalent ion] which affects the expression of MUTYH mRNA (PMID 40016168)
- [potassium chromate(VI) results in increased abundance of chromium hexavalent ion] which results in increased methylation of MUTYH promoter (PMID 40016168)
- [chromium hexavalent ion co-treated with Benzo(a)pyrene] affects the expression of NFE2L2 mRNA (PMID 25820237)
- [chromium hexavalent ion co-treated with Benzo(a)pyrene] affects the expression of NFE2L2 protein (PMID 25820237)
- chromium hexavalent ion results in increased phosphorylation of and results in increased degradation of NFKBIA protein (PMID 22472290)
- [potassium chromate(VI) results in increased abundance of chromium hexavalent ion] which results in increased expression of OGG1 mRNA (PMID 40016168)
- Melatonin inhibits the reaction [[sodium chromate(VI) results in increased abundance of chromium hexavalent ion] which results in decreased expression of PCNA protein] (PMID 35643323)
- [sodium chromate(VI) results in increased abundance of chromium hexavalent ion] which results in decreased expression of PCNA protein (PMID 35643323)
- [Potassium Dichromate results in increased abundance of chromium hexavalent ion] which results in increased expression of PDGFB mRNA (PMID 31756458)
- SHH protein affects the reaction [[Potassium Dichromate results in increased abundance of chromium hexavalent ion] which results in increased expression of PDGFB mRNA] (PMID 31756458)
- [Potassium Dichromate results in increased abundance of chromium hexavalent ion] which results in increased expression of PDGFRB mRNA (PMID 31756458)
- SHH protein affects the reaction [[Potassium Dichromate results in increased abundance of chromium hexavalent ion] which results in increased expression of PDGFRB mRNA] (PMID 31756458)
- PMS2 protein results in increased susceptibility to chromium hexavalent ion (PMID 15831465)
- chromium hexavalent ion results in decreased phosphorylation of and results in decreased activity of [PRKAA1 protein binds to PRKAA2 protein] (PMID 39121936)
- [Potassium Dichromate results in increased abundance of chromium hexavalent ion] which results in increased expression of PTCH1 mRNA (PMID 31756458)
- chromium hexavalent ion promotes the reaction [RELA protein binds to PTGS2 promoter] (PMID 22472290)
- [chromium hexavalent ion promotes the reaction [RELA protein binds to PTGS2 promoter]] which results in increased expression of PTGS2 mRNA (PMID 22472290, 22472290)
- [potassium chromate(VI) results in increased abundance of chromium hexavalent ion] which affects the expression of RAD51 mRNA (PMID 40016168)
- [potassium chromate(VI) results in increased abundance of chromium hexavalent ion] which results in increased methylation of RAD51 promoter (PMID 40016168)
- Acetylcysteine inhibits the reaction [[Potassium Dichromate results in increased abundance of chromium hexavalent ion] which results in increased phosphorylation of RELA protein] (PMID 36880428)
- [Potassium Dichromate results in increased abundance of chromium hexavalent ion] which results in increased phosphorylation of RELA protein (PMID 36880428)
- Melatonin inhibits the reaction [[sodium chromate(VI) results in increased abundance of chromium hexavalent ion] which results in increased expression of SETDB1 protein] (PMID 35643323)
- [sodium chromate(VI) results in increased abundance of chromium hexavalent ion] which results in increased expression of SETDB1 protein (PMID 35643323)
- [Potassium Dichromate results in increased abundance of chromium hexavalent ion] which results in increased expression of SHH protein (PMID 31756458)
- SHH protein affects the reaction [[Potassium Dichromate results in increased abundance of chromium hexavalent ion] which results in increased expression of SMO mRNA] (PMID 31756458)
- SHH protein affects the reaction [[Potassium Dichromate results in increased abundance of chromium hexavalent ion] which results in increased expression of SMO protein] (PMID 31756458)
- [potassium chromate(VI) results in increased abundance of chromium hexavalent ion] which affects the expression of SIRT1 mRNA (PMID 40016168)
- [Potassium Dichromate results in increased abundance of chromium hexavalent ion] which results in increased expression of SMO mRNA (PMID 31756458)
- [Potassium Dichromate results in increased abundance of chromium hexavalent ion] which results in increased expression of SMO protein (PMID 31756458)
- Acetylcysteine inhibits the reaction [chromium hexavalent ion results in decreased expression of SQSTM1 protein] (PMID 36739042)
- YTHDF2 protein inhibits the reaction [chromium hexavalent ion results in decreased expression of SQSTM1 protein] (PMID 36739042)
- [chromium hexavalent ion results in decreased expression of STAR protein] which results in decreased abundance of Testosterone (PMID 39121936)
- chromium hexavalent ion results in increased phosphorylation of and results in increased activity of STAT1 protein (PMID 19994902)
- [Potassium Dichromate results in increased abundance of chromium hexavalent ion] which results in increased expression of TIMP1 mRNA (PMID 31756458)
- Acetylcysteine inhibits the reaction [[Potassium Dichromate results in increased abundance of chromium hexavalent ion] which results in increased expression of TNF protein] (PMID 36880428)
- [chromium hexavalent ion co-treated with Benzo(a)pyrene] affects the expression of TNF mRNA (PMID 25820237)
- [Potassium Dichromate results in increased abundance of chromium hexavalent ion] which results in increased expression of TNF mRNA (PMID 36880428)
- YTHDF2 protein inhibits the reaction [chromium hexavalent ion results in decreased expression of TOM20 protein] (PMID 36739042)
- Acetylcysteine inhibits the reaction [chromium hexavalent ion results in decreased expression of TOMM20 protein] (PMID 36739042)
- Melatonin inhibits the reaction [[sodium chromate(VI) results in increased abundance of chromium hexavalent ion] which results in increased phosphorylation of TRP53 protein] (PMID 35643323)
- [sodium chromate(VI) results in increased abundance of chromium hexavalent ion] which results in increased phosphorylation of TRP53 protein (PMID 35643323)
- TRP53 protein results in increased susceptibility to chromium hexavalent ion (PMID 12324196)
- [chromium hexavalent ion co-treated with Benzo(a)pyrene] affects the expression of TRP73 mRNA (PMID 25820237)
- [Arsenates co-treated with chromium hexavalent ion] results in increased expression of TXNRD1 mRNA (PMID 19895865)

Effects on cell and tissue processes:
- [potassium chromate(VI) results in increased abundance of chromium hexavalent ion] which results in increased apoptotic chromosome condensation, in Brain, Neurons (PMID 40016168)
- Melatonin inhibits the reaction [[sodium chromate(VI) results in increased abundance of chromium hexavalent ion] which results in increased apoptotic process], in Spermatogonia, Cell Line (PMID 35643323)
- [sodium chromate(VI) results in increased abundance of chromium hexavalent ion] which results in increased apoptotic process, in Spermatogonia, Cell Line (PMID 35643323)
- Melatonin inhibits the reaction [[[sodium chromate(VI) results in increased abundance of chromium hexavalent ion] which results in increased ATP metabolic process] which results in decreased abundance of Adenosine Triphosphate], in Spermatogonia, Cell Line, Intracellular Space (PMID 35643323)
- [sodium chromate(VI) results in increased abundance of chromium hexavalent ion] which results in increased ATP metabolic process, in Spermatogonia, Cell Line, Intracellular Space (PMID 35643323)
- [[sodium chromate(VI) results in increased abundance of chromium hexavalent ion] which results in increased ATP metabolic process] which results in decreased abundance of Adenosine Triphosphate, in Spermatogonia, Cell Line, Intracellular Space (PMID 35643323)
- BNIP3 protein affects the reaction [[chromium hexavalent ion results in increased autophagosome organization] which results in increased mitophagy], in Adult Germline Stem Cells, Cell Line, Mitochondria (PMID 36739042)
- chromium hexavalent ion results in increased autophagosome organization, in Adult Germline Stem Cells, Cell Line (PMID 36739042)
- [chromium hexavalent ion results in increased autophagosome organization] which results in increased mitophagy, in Adult Germline Stem Cells, Cell Line, Mitochondria (PMID 36739042)
- HIF1A protein affects the reaction [[chromium hexavalent ion results in increased autophagosome organization] which results in increased mitophagy], in Adult Germline Stem Cells, Cell Line, Mitochondria (PMID 36739042)
- YTHDF2 protein inhibits the reaction [[chromium hexavalent ion results in increased autophagosome organization] which results in increased mitophagy], in Adult Germline Stem Cells, Cell Line, Mitochondria (PMID 36739042)
- [potassium chromate(VI) results in increased abundance of chromium hexavalent ion] which results in increased catalase activity, in Brain (PMID 40016168)
- [potassium chromate(VI) results in increased abundance of chromium hexavalent ion] which results in increased catalase activity, in Kidney (PMID 40016168)
- [[potassium chromate(VI) results in increased abundance of chromium hexavalent ion] which results in increased catalase activity] which results in increased activity of CAT protein, in Brain (PMID 40016168)
- [[potassium chromate(VI) results in increased abundance of chromium hexavalent ion] which results in increased catalase activity] which results in increased activity of CAT protein, in Kidney (PMID 40016168)
- chromium hexavalent ion results in decreased cell population proliferation, in Hepatocytes, Cell Line, Tumor (PMID 24374135)
- chromium hexavalent ion results in increased cell population proliferation, in Intestines, Adult Stem Cells, Organoids (PMID 38563870)
- Melatonin inhibits the reaction [[sodium chromate(VI) results in increased abundance of chromium hexavalent ion] which results in decreased cell population proliferation], in Spermatogonia (PMID 35643323)
- [sodium chromate(VI) results in increased abundance of chromium hexavalent ion] which results in decreased cell population proliferation, in Spermatogonia (PMID 35643323)
- chromium hexavalent ion results in decreased cell-substrate adhesion, in Intestines, Adult Stem Cells, Organoids (PMID 38563870)
- Melatonin inhibits the reaction [[sodium chromate(VI) results in increased abundance of chromium hexavalent ion] which results in decreased cellular metabolic process], in Spermatogonia, Cell Line (PMID 35643323)
- [sodium chromate(VI) results in increased abundance of chromium hexavalent ion] which results in decreased cellular metabolic process, in Spermatogonia, Cell Line (PMID 35643323)
- chromium hexavalent ion results in increased cellular response to DNA damage stimulus, in Hepatocytes, Cell Line, Tumor (PMID 24374135)
- [Potassium Dichromate results in increased abundance of chromium hexavalent ion] which results in increased collagen fibril organization, in Liver, Extracellular Matrix (PMID 31756458)
- SHH protein affects the reaction [[Potassium Dichromate results in increased abundance of chromium hexavalent ion] which results in increased collagen fibril organization], in Liver, Extracellular Matrix (PMID 31756458)
- [potassium chromate(VI) results in increased abundance of chromium hexavalent ion] which affects DNA catabolic process, endonucleolytic, in Kidney (PMID 40016168)
- [potassium chromate(VI) results in increased abundance of chromium hexavalent ion] which results in increased DNA catabolic process, endonucleolytic, in Brain (PMID 40016168)
- [sodium chromate(VI) results in increased abundance of chromium hexavalent ion] which results in increased DNA catabolic process, endonucleolytic, in Testis, Spermatogonia (PMID 35643323)
- [[sodium chromate(VI) results in increased abundance of chromium hexavalent ion] which results in increased DNA catabolic process, endonucleolytic] which results in increased expression of H2AX protein, in Testis, Spermatogonia (PMID 35643323)
- chromium hexavalent ion results in increased DNA modification, in Intestines, Adult Stem Cells, Organoids (PMID 38563870)
- chromium hexavalent ion affects enterocyte differentiation, in Intestines, Adult Stem Cells, Organoids (PMID 38563870)
- Melatonin inhibits the reaction [[[sodium chromate(VI) results in increased abundance of chromium hexavalent ion] which affects mitotic cell cycle process] which results in increased G2/M transition of mitotic cell cycle], in Spermatogonia (PMID 35643323)
- [[sodium chromate(VI) results in increased abundance of chromium hexavalent ion] which affects mitotic cell cycle process] which results in increased G2/M transition of mitotic cell cycle, in Spermatogonia (PMID 35643323)
- [Potassium Dichromate results in increased abundance of chromium hexavalent ion] which affects glutathione biosynthetic process, in Liver (PMID 31756458)
- [[Potassium Dichromate results in increased abundance of chromium hexavalent ion] which affects glutathione biosynthetic process] which results in increased abundance of Glutathione Disulfide, in Liver (PMID 31756458)
- [potassium chromate(VI) results in increased abundance of chromium hexavalent ion] which affects glutathione metabolic process, in Brain (PMID 40016168)
- [potassium chromate(VI) results in increased abundance of chromium hexavalent ion] which affects glutathione metabolic process, in Kidney (PMID 40016168)
- [[potassium chromate(VI) results in increased abundance of chromium hexavalent ion] which affects glutathione metabolic process] which results in increased abundance of Glutathione, in Brain (PMID 40016168)
- [[potassium chromate(VI) results in increased abundance of chromium hexavalent ion] which affects glutathione metabolic process] which results in increased abundance of Glutathione, in Kidney (PMID 40016168)
- Melatonin inhibits the reaction [[sodium chromate(VI) results in increased abundance of chromium hexavalent ion] which results in increased histone H3-K9 trimethylation], in Spermatogonia, Cell Line (PMID 35643323)
- [sodium chromate(VI) results in increased abundance of chromium hexavalent ion] which results in increased histone H3-K9 trimethylation, in Spermatogonia, Cell Line (PMID 35643323)
- [Potassium Dichromate results in increased abundance of chromium hexavalent ion] which results in increased inflammatory response, in Liver (PMID 31756458)
- chromium hexavalent ion affects iron ion homeostasis, in Duodenum (PMID 24418189)
- chromium hexavalent ion affects iron ion homeostasis, in Liver (PMID 24418189)
- chromium hexavalent ion affects iron ion homeostasis, in Serum (PMID 24418189)
- [Potassium Dichromate results in increased abundance of chromium hexavalent ion] which results in increased L-aspartate:2-oxoglutarate aminotransferase activity, in Serum (PMID 31756458)
- Acetylcysteine inhibits the reaction [[Potassium Dichromate results in increased abundance of chromium hexavalent ion] which results in increased leukocyte migration involved in inflammatory response], in Liver, Kupffer Cells (PMID 36880428)
- Acetylcysteine inhibits the reaction [[[Potassium Dichromate results in increased abundance of chromium hexavalent ion] which results in increased leukocyte migration involved in inflammatory response] which results in increased neutrophil migration], in Liver, Neutrophils (PMID 36880428)
- [potassium chromate(VI) results in increased abundance of chromium hexavalent ion] which results in increased leukocyte migration involved in inflammatory response, in Brain (PMID 40016168)
- [Potassium Dichromate results in increased abundance of chromium hexavalent ion] which results in increased leukocyte migration involved in inflammatory response, in Liver, Kupffer Cells (PMID 36880428)
- [[Potassium Dichromate results in increased abundance of chromium hexavalent ion] which results in increased leukocyte migration involved in inflammatory response] which results in increased neutrophil migration, in Liver, Neutrophils (PMID 36880428)
- [potassium chromate(VI) results in increased abundance of chromium hexavalent ion] which results in increased lipid oxidation, in Brain (PMID 40016168)
- [potassium chromate(VI) results in increased abundance of chromium hexavalent ion] which results in increased lipid oxidation, in Kidney (PMID 40016168)
- [[potassium chromate(VI) results in increased abundance of chromium hexavalent ion] which results in increased lipid oxidation] which results in increased abundance of Malondialdehyde, in Brain (PMID 40016168)
- [[potassium chromate(VI) results in increased abundance of chromium hexavalent ion] which results in increased lipid oxidation] which results in increased abundance of Malondialdehyde, in Kidney (PMID 40016168)
- chromium hexavalent ion results in increased mitophagy, in Adult Germline Stem Cells, Cell Line, Mitochondria (PMID 36739042)
- [sodium chromate(VI) results in increased abundance of chromium hexavalent ion] which affects mitotic cell cycle process, in Spermatogonia (PMID 35643323)
- chromium hexavalent ion affects mRNA methylation, in Lung, Cell Line, Tumor (PMID 35201342)
- [potassium chromate(VI) results in increased abundance of chromium hexavalent ion] which results in increased necrotic cell death, in Kidney Tubules (PMID 40016168)
- [Potassium Dichromate results in increased abundance of chromium hexavalent ion] which results in increased necrotic cell death, in Liver, Hepatocytes (PMID 31756458)
- chromium hexavalent ion results in decreased negative regulation of lipid metabolic process, in Testis (PMID 39121936)
- [potassium chromate(VI) results in increased abundance of chromium hexavalent ion] which results in increased neuron death, in Brain, Neurons (PMID 40016168)
- [chromium hexavalent ion co-treated with Benzo(a)pyrene] results in increased positive regulation of cell population proliferation, in Gastrointestinal Tract (PMID 25820237)
- Acetylcysteine inhibits the reaction [[chromium hexavalent ion affects reactive oxygen species metabolic process] which results in increased abundance of Reactive Oxygen Species], in Adult Germline Stem Cells, Cell Line (PMID 36739042)
- chromium hexavalent ion affects reactive oxygen species metabolic process, in Adult Germline Stem Cells, Cell Line (PMID 36739042)
- [chromium hexavalent ion affects reactive oxygen species metabolic process] which results in increased abundance of Reactive Oxygen Species, in Adult Germline Stem Cells, Cell Line (PMID 36739042)
- Melatonin inhibits the reaction [[[sodium chromate(VI) results in increased abundance of chromium hexavalent ion] which affects reactive oxygen species metabolic process] which results in increased abundance of Reactive Oxygen Species], in Spermatogonia, Cell Line, Intracellular Space (PMID 35643323)
- [sodium chromate(VI) results in increased abundance of chromium hexavalent ion] which affects reactive oxygen species metabolic process, in Spermatogonia, Cell Line, Intracellular Space (PMID 35643323)
- [[sodium chromate(VI) results in increased abundance of chromium hexavalent ion] which affects reactive oxygen species metabolic process] which results in increased abundance of Reactive Oxygen Species, in Spermatogonia, Cell Line, Intracellular Space (PMID 35643323)
- BNIP3 protein affects the reaction [chromium hexavalent ion affects regulation of mitochondrial membrane potential], in Adult Germline Stem Cells, Cell Line, Mitochondria (PMID 36739042)
- chromium hexavalent ion affects regulation of mitochondrial membrane potential, in Adult Germline Stem Cells, Cell Line, Mitochondria (PMID 36739042)
- HIF1A protein affects the reaction [chromium hexavalent ion affects regulation of mitochondrial membrane potential], in Adult Germline Stem Cells, Cell Line, Mitochondria (PMID 36739042)
- Melatonin inhibits the reaction [[sodium chromate(VI) results in increased abundance of chromium hexavalent ion] which affects regulation of mitochondrial membrane potential], in Spermatogonia, Cell Line, Mitochondria (PMID 35643323)
- [sodium chromate(VI) results in increased abundance of chromium hexavalent ion] which affects regulation of mitochondrial membrane potential, in Spermatogonia, Cell Line, Mitochondria (PMID 35643323)
- chromium hexavalent ion affects RNA methylation, in Adult Germline Stem Cells, Cell Line (PMID 36739042)
- [chromium hexavalent ion affects RNA methylation] which results in decreased abundance of 6-methyladenine, in Adult Germline Stem Cells, Cell Line (PMID 36739042)
- [[chromium hexavalent ion affects RNA methylation] which results in decreased abundance of 6-methyladenine] which results in decreased methylation of BNIP3 mRNA, in Adult Germline Stem Cells, Cell Line (PMID 36739042)
- [[chromium hexavalent ion affects RNA methylation] which results in decreased abundance of 6-methyladenine] which results in decreased methylation of HIF1A mRNA, in Adult Germline Stem Cells, Cell Line (PMID 36739042)
- chromium hexavalent ion results in decreased spermatid development, in Testis (PMID 39121936)
- [Potassium Dichromate results in increased abundance of chromium hexavalent ion] which results in decreased superoxide dismutase activity, in Liver (PMID 31756458)
